Caption: Major mechanisms involved in the crosstalk between NGPs and host. This illustration contains 5 types of intestinal microbiota and their changes mentioned in this review. Each of these mechanisms may play a role in the onset and progression of many inflammatory diseases, although the precise mechanisms are not known. The mechanisms underlying the effects of certain microbiota on the gastrointestinal are described. Damage and inflammation at the intestinal barrier can result in a break in self-tolerance and potential for increased systemic inflammation. MAM inhibited the activation of NF-kappa B pathway, and Amuc 1100 derived from A. muciniphila metabolite are known to support intestinal barrier integrity, by increasing expression and organization of tight-junction proteins. Another important class of microbiota acting on DC cells by secreting substances such as PSA and butyrate. Then, DC cells further act on CD4+ T cells or regulatory T (Treg) cells to inhibit inflammation.
Paper: Next-Generation Probiotics: Microflora Intervention to Human Diseases. Huanchang Zhang, et al. Biomed Res Int. 2022;2022:5633403. PMC9683952, F2
Pathway figure: Next-Generation Probiotics: Microflora Intervention to Human Diseases
